Autophagy in cellular metabolism and cancer
Autophagy in cellular metabolism and cancer. Xuejun Jiang, et al. J Clin Invest. 2015 Jan 2;125(1):47-54. PMC4382242, F2

Multiple nutrient-sensing mechanisms, including that modulated by mTORC1, AMPK, and acetyl-CoA, can directly interact with the ULK1 complex and thus regulate autophagy. Autophagy, by recycling amino acids to the cytoplasm, can reactivate mTORC1, and thus feedback suppress the autophagy function of the ULK1 complex. Pi, phosphorylation; Ac, acetylation; ATG16, ATG16L1. The dual-direction arrow indicates protein-protein interaction.

Candidate Homo sapiens genes, from OCR of the figure and alias matching: ULK1, ATG13, ATG5
